CFAP298 (Homo sapiens): relations recorded in Comparative Toxicogenomics Database

CFAP298 is affected by 4,4'-sulfonyldiphenol [PMID 31601247]; Aflatoxin B2 alpha [PMID 30157460]; Lactic Acid [PMID 30851411]; acrylamide [PMID 32763439]; bisphenol A [PMID 31601247]; copper(II) sulfate [PMID 19549813]; diazinon [PMID 22964155]; fulvestrant [PMID 31601247]; potassium chromate [PMID 22714537]; quercetin [PMID 21632981]; quercitrin [PMID 25193878]; valproic acid [PMID 23179753, 29154799].